Cellular localization of the autophagy genes regulated by 1,25(OH)2D3 (Ingenuity Pathway Analysis software) in MCF-7 cells
Vitamin D receptor regulates autophagy in the normal mammary gland and in luminal breast cancer cells. Luz E. Tavera-Mendoza, et al. Proc Natl Acad Sci U S A. 2017 Mar 14;114(11):E2186-E2194. PMC5358377, F6

Candidate Homo sapiens genes, from OCR of the figure and alias matching: MTOR, ATG13, BCL2, ATG10, STX17, C3, ATG3, WDFY3, ATG7
